Urea synthesis
Signed pathway graph from Reactome. Organism: Homo sapiens.
Genes (1): NAGS

- ATP activates or gives rise to (+) ADP; Carbamoyl phosphate; phosphate; L-Argininosuccinate; AMP; PPi
- HCO3- activates or gives rise to (+) ADP; Carbamoyl phosphate; phosphate
- L-Aspartate activates or gives rise to (+) L-Argininosuccinate; AMP; PPi
- NH4+ activates or gives rise to (+) ADP; Carbamoyl phosphate; phosphate
- Carbamoyl phosphate activates or gives rise to (+) L-citrulline; phosphate
- Acetyl-CoA activates or gives rise to (+) N-Acetyl-L-glutamate; CoA
- L-Glutamate activates or gives rise to (+) N-Acetyl-L-glutamate; CoA
- N-Acetyl-L-glutamate activates or gives rise to (+) phosphate
- Mitochondrial ornithine transporter activates or gives rise to (+) L-citrulline
- NAGS activates or gives rise to (+) CoA
- arginase 1 homotrimer activates or gives rise to (+) Urea
- argininosuccinate lyase tetramer activates or gives rise to (+) Fumarate
- argininosuccinate synthase homotetramer activates or gives rise to (+) PPi
- carbamoyl-phosphate synthetase I dimer activates or gives rise to (+) phosphate
- ornithine transcarbamylase homotrimer activates or gives rise to (+) phosphate
- L-citrulline activates or gives rise to (+) L-Ornithine; L-citrulline; L-Argininosuccinate; AMP; PPi
- L-Argininosuccinate activates or gives rise to (+) L-arginine; Fumarate
- L-arginine activates or gives rise to (+) CoA; L-Ornithine; Urea
- L-Ornithine activates or gives rise to (+) L-Ornithine; L-citrulline; phosphate